ARL5C (Homo sapiens): relations recorded in Comparative Toxicogenomics Database

ARL5C is affected by benzo[a]pyrene [PMID 27901495]; testosterone [PMID 33359661].